# Poxviridae metalloendopeptidase G1
KEGG ortholog K25978
Symbol: G1L
EC: 3.4.24.-
